Pathway figure: An illustration of the heme biosynthesis pathway and CEP pathophysiology in a late normoblast
Paper: Congenital erythropoietic porphyria (Gunther disease): a case report. Ali Kahila, et al. Oxf Med Case Reports. 2020 Jul;2020(7):omaa051. PMC7376977, F1

Caption: An illustration of the heme biosynthesis pathway and CEP pathophysiology in a late normoblast. Each number represents the enzyme of the corresponding step: (1) aminolevulinic acid synthase, (2) aminolevulinic acid dehydratase, (3) porphobilinogen deaminase, (4) uroporphyrinogen III synthase, (5) uroporphyrinogen decarboxylase, (6) coproporphyrinogen-III oxidase, (7) protoporphyrinogen oxidase, (8) ferrochelatase. The gray–white rectangle represents the clinical spectrum that narrows by the increase in the age of onset, where the gray beginning expresses the concurrence of black-and-white-indexed involvements.
